Pathway: selenocysteinyl-tRNA(Sec) biosynthesis
Organism: Xylella fastidiosa (strain Temecula1 / ATCC 700964)

Class: Aminoacyl-tRNA biosynthesis

Sub-pathway: L-seryl-tRNA(Sec) from L-serine and tRNA(Sec)
Step 1 of 1: Serine--tRNA ligase, gene serS (PD_1318), UniProt Q87BX8, EC 6.1.1.11
  tRNA(Ser) + L-serine + ATP = L-seryl-tRNA(Ser) + AMP + diphosphate + H(+) [RHEA:12292]
  tRNA(Sec) + L-serine + ATP = L-seryl-tRNA(Sec) + AMP + diphosphate + H(+) [RHEA:42580]
  Location: Cytoplasm
  Evidence for the pathway: by sequence model
